MNXR202380: reaction in the MetaNetX namespace

Reaction: N-benzoylglycine [side 1] + a dicarboxylate [side 2] = N-benzoylglycine [side 2] + a dicarboxylate [side 1]
Mass and charge balanced. Transport between compartments.
Compounds:
- N-benzoylglycine (MNXM1577; chebi:606565), C9H8NO3, charge -1, SMILES O=C([O-])CNC(=O)C1=CC=CC=C1
- a dicarboxylate (MNXM735802; chebi:28965), C2O4*, charge -2, SMILES O=C([O-])[*]C(=O)[O-]

The same reaction in each source database:
- Rhea 75991: N-benzoylglycine(out) + a dicarboxylate(in) = N-benzoylglycine(in) + a dicarboxylate(out)
